ZNF136 (zinc finger protein 136)
Homo sapiens, CollecTRI2

Regulator class: DNA-binding transcription factor
Content: signed links from curated resources and from text mining of abstracts (ExTRI2); counts in brackets are statements of an increase or a decrease

Targets with no sign in the literature, given a positive sign by the database's default rules (2):
- PLEC (plectin): ExTRI2; PMID 33091877
- TNS2 (tensin 2): ExTRI2; PMID 33091877
